Organism: Homo sapiens
Assembly: Homodimer

Components:
1. BCL2 (Apoptosis regulator Bcl-2, UniProt P10415), 2 copies

Evidence: physical interaction evidence used in manual assertion (ECO:0000353); intact:EBI-700826
References: PMID 14634621, PMID 25618543

Complex: BCL-2 dimer
Complex Portal accession: CPX-1981
Also called: Bcl-2:Bcl-2; Bcl2:Bcl2; BCL2 homodimer; BCL-2 homodimer

Suppresses apoptosis in a variety of cell systems including factor-dependent lymphohematopoietic and neural cells. Regulates cell death by controlling the mitochondrial membrane permeability. Inhibits caspase activity either by preventing the release of cytochrome c from the mitochondria and/or by binding to the apoptosis-activating factor (APAF-1).

Gene Ontology: negative regulation of apoptotic process (GO:0043066); BCL-2 complex (GO:0097148)